Reaction: NAD(P) + 1alpha-hydroxymedicarpin + H2O = NAD(P)H + (-)-medicarpin + O2
Not balanced or not checked.

The same reaction in each source database:
- MetaCyc: (-)-medicarpin + NAD(P)H + H+ + dioxygen => 1alpha-hydroxymedicarpin + NAD(P)+ + H2O
- ModelSEED: O2 + H+ + (-)-Medicarpin + NADH-P-OR-NOP = H2O + NAD-P-OR-NOP + 1alpha-hydroxy-medicarpin

Names: medicarpin monooxygenase
EC numbers: 1.14.13
Source identifiers: MetaCyc RXN-16216, ModelSEED rxn40701
MetaNetX MNXR119951
